Pathway figure: Intracellular sensing of herpesvirus DNA by DNA sensors and activation of signaling pathway
Paper: Evasion of Intracellular DNA Sensing by Human Herpesviruses. Debipreeta Bhowmik, et al. Front Cell Infect Microbiol. 2021;11:647992. PMC8005619, Figure 1
Possible Homo sapiens genes, matched automatically to the figure's text: AIM2, CGAS, IFI16, IL1B, IL18, IRF3, IRF7, TLR9, MYD88

Caption: Intracellular sensing of herpesvirus DNA by DNA sensors and activation of signaling pathway. CpG DNA in the endosome is sensed by TLR9, leading to the production of type I interferon. AIM2 and IFI16 detect DNA in the cytoplasm and nucleus respectively and activate inflammasome pathway. Detection of DNA by cGAS activates STING signaling, resulting in the induction of type I interferon.
